# CLDN24
Organism: Homo sapiens
Identifier: A6NM45
Protein name: Claudin-24

Regulation collected from pathway and interaction resources:
- Binding partners, no direction known: GATA4 [KEGG]

Intercellular roles and location: cell surface, plasma membrane, tight junction, transmembrane